Text mining of the figure suggests these Homo sapiens genes: TSC1, TSC2, RHEB, PAM, MAP4K3, EEF2K, RPS6, EEF2

Caption: A simplified schematic representation of the mammalian target of rapamycin complex 1 (mTORC1) signaling pathway driven by muscle contraction, insulin, essential amino acids (leucine), and/or energy. Proteins have been labeled to designate them as a positive (green) or negative (red) regulators of mTORC1 and muscle protein synthesis. AMPK, AMP-activated protein kinase; Akt, protein kinase B; TSC1, tuberous sclerosis complex 1; TSC2, tuberous sclerosis complex 2; REDD1/2, regulated in development and DNA damage responses; Rheb, Ras-homologue enriched in brain; TCTP, translationally controlled tumor protein; PAM, protein associated with Myc; Raptor, regulatory associated protein of mTOR; GβL, G protein β-subunit-like protein; MAP4K3, mitogen activated protein kinase kinase kinase kinase-3; hVps34, human vacuolar protein sorting-34; S6K1, p70 ribosomal S6 kinase 1; 4E-BP1, 4E binding protein 1; eEF2k, eukaryotic elongation factor 2 kinase; eEF2, eukaryotic elongation factor 2; rpS6, ribosomal protein S6; PRAS40, proline-rich Akt substrate-40.
Paper: Nutritional and contractile regulation of human skeletal muscle protein synthesis and mTORC1 signaling. Micah J. Drummond, et al. J Appl Physiol (1985). 2009 Apr;106(4):1374-1384. PMC2698645, F1
Pathway figure: Simplified schematic representation of the mammalian target of rapamycin complex 1 (mTORC1) signaling pathway driven by muscle contraction, insulin, essential amino acids (leucine), and/or energy
